ROS as mediators of ovulation and the luteal phase
The Positive Roles for Reactive Oxygen Species in Human Reproduction; Implications for the Therapeutic Application of Antioxidants. Emma M. Pyneandee, et al. Antioxidants (Basel). 2026 Jun;15(6). PMC13295414, F3

ROS as mediators of ovulation and the luteal phase. Step 1. ROS production by mitochondria and NOX enzymes is triggered by the pre-ovulatory LH peak. The concomitant generation of vasoactive mediators (prostaglandins, histamine) and chemokines also triggers the recruitment of inflammatory cells, which furthers the induction of an oxidative state. Step 2. ROS inhibits MAPK phosphatase activity, which promotes the MAPK pathway, leading to the generation of transcription factors, such as AP-1, that drive the further expression of MMPs. Step 3. ROS activates COX-2, leading to production of PGE2. The latter induces cumulus expansion and furthers upregulation of MMPs that act on granulosa cells and facilitate degradation of the extracellular matrix in the follicle wall, facilitating its rupture. Step 4. Post-ovulation, the evacuated follicle transforms into a corpus luteum (CL) that generates progesterone (P4). ROS facilitates this branch of steroidogenesis by activating a cholesterol side-chain cleavage enzyme (Cytochrome P450), which requires electrons donated from the mitochondrial electron transport chain to facilitate the generation of pregnenolone, the P4 precursor. Step 5. The development of a healthy corpus luteum requires cell proliferation, as well as angiogenesis. During this process, ROS stabilises HIF1a, driving expression of VEGF6, which, in turn, leads to the production of nitric oxide (NO), which enhances blood flow and, hence, the release of P4 into the circulation. (This figure was created in BioRender. Pyneandee, E. (2026) https://BioRender.com/wnbp4on)

Possible Homo sapiens genes, matched automatically to the figure's text: MAPK1, MAPK3, MAPK11, MAPK12, MAPK13, MAPK14, MAPK8, MAPK9, MAPK10, CGA, LHB, MMP14, MMP16, FOS, FOSB, JUN, JUNB, JUND, PTGER2, PTGS2, DECR1, CYP2B6, VEGFA, VEGFB, VEGFC, VEGFD, PGF, HIF1A
